Pathway figure: Stress-induced catecholamine-activated B2-adrenergic receptor and its action on immunomodulation and tumor immune response: Chronic stress can have a differential effect on various immune cells
Paper: Unraveling the nexus in the neuro-neoplastic progression of colorectal cancer: Potential role of β2-adrenergic receptor (β2-AR). Elizabeth Varghese, et al. J Adv Res. 2026 May;83(NA). PMC13131394, F4

Caption: Stress-induced catecholamine-activated β2-adrenergic receptor and its action on immunomodulation and tumor immune response: Chronic stress can have a differential effect on various immune cells. Neural signaling via β2-AR regulates cellular activities in both innate and adaptive immune cells. β2-AR has extensive expression in most of the immune cells. β2-AR signaling on the neoplastic cells via cAMP/PKA pathway enhances the proliferation, and in parallel, it remodels the TME, primarily affecting the immune cells. Catecholamines suppress T-cell activity, polarize macrophages toward an anti-inflammatory (M2) state, impair B-cell antibody production, impair dendritic cell antigen presentation, and decrease NK cell cytotoxicity, resulting in immune suppression, tumor growth, and metastasis. CAF cells in the TME can remodel the TME structurally and functionally, with its predominant action on immune modulation and angiogenesis. cAMP: cyclic adenosine monophosphate, PKA: protein kinase A, M2: macrophage 2, NK: natural killer, CAF: cancer associated fibroblast. Created with BioRender.com
